The Putative Arabinosyltransferase B (AraTB) Family (TC 9.B.364)

Transporter Classification Database family. Class 9: Incompletely Characterized Transport Systems; subclass 9.B: Putative transport proteins. 5 transport systems.

9.B.364.1.1  Putative arabinosyltransferase B of 1083 aas and 13 putative TM
  Example: AraTB of Hoyosella subflava (Amycolicicoccus subflavus)
  Protein: F6EEB8 - Putative arabinosyltransferase B - Hoyosella subflava (strain DSM 45089 / JCM 17490 / NBRC 109087 / DQS3-9A1) - 13 TMS

9.B.364.1.2  Uncharacterized protein of 1050 aas and 13 TMSs in a 1 (N-terminal) + 2 + 2 + 2 + 6 TMS arrangement.
  Example: UP of Pseudonocardia autotrophica
  Protein: WP_073574339.1 - hypothetical protein - Pseudonocardia autotrophica - 13 TMS

9.B.364.1.3  Uncharacterized protein of 1209 aas and 13 TMSs in a 1 + 6 + 6 TMS arrangement.
  Example: UP of Quadrisphaera sp. DD2A
  Protein: WP_147924668.1 - hypothetical protein - Quadrisphaera sp. DD2A - 13 TMS

9.B.364.1.4  Uncharacterized protein of 995 aas and 15 TMSs in a 1 + 2 + 6 + 6 TMS arrangement.
  Example: UP of Saccharomonospora saliphila
  Protein: WP_019816325.1 - hypothetical protein - Saccharomonospora saliphila - 15 TMS

9.B.364.1.5  Aarabinosyltransferases, EmbAB and dimeric EmbC, with subunits of 1094, 1098 and 1094 aas, respectively, and all with about 14 TMSs. The structure of the cell wall arabinosyltransferase complex with the anit-tuberculosis drug, ethambutol, bound has been solved (Zhang et al. 2020). The arabinosyltransferases EmbA, EmbB, and EmbC are involved in Mycobacterium tuberculosis cell wall synthesis and are targets for the anti-tuberculosis drug ethambutol. Zhang et al. 2020 determined cryo-electron microscopy and x-ray crystal structures of the mycobacterial EmbA-EmbB and EmbC-EmbC complexes in the presence of their glycosyl donor and acceptor substrates and with ethambutol. These structures show how the donor and acceptor substrates bind in the active site and how ethambutol inhibits arabinosyltransferases by binding to the same site as both substrates in EmbB and EmbC. Most drug-resistant mutations are located near the ethambutol binding site.
  Example: EmbAB and EmbC2 of Mycobacterium tuberculosis
  Proteins: embA (P9WNL9) - Probable arabinosyltransferase A - Mycobacterium tuberculosis (strain ATCC 25618 / H37Rv); embB (P9WNL7) - Probable arabinosyltransferase B - Mycobacterium tuberculosis (strain ATCC 25618 / H37Rv); embC (P9WNL5) - Probable arabinosyltransferase C - Mycobacterium tuberculosis (strain ATCC 25618 / H37Rv)
  Structures: 3PTY, 7BVF